Organism: Salmonella paratyphi A (strain ATCC 9150 / SARB42)

Member: Cobalamin biosynthesis protein CbiB, gene cbiB (SPA0837), UniProt Q5PDS9
  Location: Cell membrane; Multi-pass membrane protein
  Function: Converts cobyric acid to cobinamide by the addition of aminopropanol on the F carboxylic group. However, the true cosubstrate could be (R)-1-amino-2-propanol O-2-phosphate, leading to cobinamide phosphate.
  Evidence for the pathway: by sequence model
Member: Cobalt transport protein CbiN, gene cbiN (SPA0849), UniProt Q5PDU6
  Location: Cell inner membrane; Multi-pass membrane protein
  Function: Part of the energy-coupling factor (ECF) transporter complex CbiMNOQ involved in cobalt import.
  Evidence for the pathway: by sequence model
Member: Cobalt import ATP-binding protein CbiO, gene cbiO (SPA0851), UniProt Q5PDU4, EC 7.-.-.-
  Location: Cell inner membrane; Peripheral membrane protein
  Function: Part of the energy-coupling factor (ECF) transporter complex CbiMNOQ involved in cobalt import. Presumably responsible for energy coupling to the transport system.
  Evidence for the pathway: by sequence model
Member: Cobyric acid synthase, gene cobQ (SPA0852), UniProt Q5PDU3
  Function: Catalyzes amidations at positions B, D, E, and G on adenosylcobyrinic A,C-diamide. NH(2) groups are provided by glutamine, and one molecule of ATP is hydrogenolyzed for each amidation.
  Evidence for the pathway: by sequence model

Sub-pathway: precorrin-2 from uroporphyrinogen III
Step 1 of 1: Siroheme synthase, gene cysG (SPA3343), UniProt Q5PLV8, EC 2.1.1.107, 1.3.1.76, 4.99.1.4
  uroporphyrinogen III + 2 S-adenosyl-L-methionine = precorrin-2 + 2 S-adenosyl-L-homocysteine + H(+) [RHEA:32459]
  precorrin-2 + NAD(+) = sirohydrochlorin + NADH + 2 H(+) [RHEA:15613]
  siroheme + 2 H(+) = sirohydrochlorin + Fe(2+) [RHEA:24360]
  Function: Multifunctional enzyme that catalyzes the SAM-dependent methylations of uroporphyrinogen III at position C-2 and C-7 to form precorrin-2 via precorrin-1. Then it catalyzes the NAD-dependent ring dehydrogenation of precorrin-2 to yield sirohydrochlorin. Finally, it catalyzes the ferrochelation of sirohydrochlorin to yield siroheme.
  Evidence for the pathway: by sequence model

Sub-pathway: sirohydrochlorin from precorrin-2
Step 1 of 1: Siroheme synthase, gene cysG (SPA3343), UniProt Q5PLV8, EC 2.1.1.107, 1.3.1.76, 4.99.1.4
  uroporphyrinogen III + 2 S-adenosyl-L-methionine = precorrin-2 + 2 S-adenosyl-L-homocysteine + H(+) [RHEA:32459]
  precorrin-2 + NAD(+) = sirohydrochlorin + NADH + 2 H(+) [RHEA:15613]
  siroheme + 2 H(+) = sirohydrochlorin + Fe(2+) [RHEA:24360]
  Evidence for the pathway: by sequence model

Sub-pathway: cob(II)yrinate a,c-diamide from sirohydrochlorin (anaerobic route)
Step 6 of 10: Cobalt-precorrin-5B C(1)-methyltransferase, gene cbiD (SPA0839), UniProt Q5PDT5, EC 2.1.1.195
  Co-precorrin-5B + S-adenosyl-L-methionine = Co-precorrin-6A + S-adenosyl-L-homocysteine [RHEA:26285]
  Evidence for the pathway: by sequence model

Sub-pathway: adenosylcobalamin from cob(II)yrinate a,c-diamide
Step 7 of 7: Adenosylcobinamide-GDP ribazoletransferase, gene cobS (SPA0854), UniProt Q5PDU1, EC 2.7.8.26
  alpha-ribazole + adenosylcob(III)inamide-GDP = adenosylcob(III)alamin + GMP + H(+) [RHEA:16049]
  alpha-ribazole 5'-phosphate + adenosylcob(III)inamide-GDP = adenosylcob(III)alamin 5'-phosphate + GMP + H(+) [RHEA:23560]
  Cofactors: Mg(2+)
  Location: Cell inner membrane; Multi-pass membrane protein
  Evidence for the pathway: by sequence model

Pathway: adenosylcobalamin biosynthesis (cofactor biosynthesis) in Salmonella paratyphi A (strain ATCC 9150 / SARB42).
